ankyrin-repeat-histidine dioxagenase
Rhea reaction RHEA:54280

Enzyme classification: EC 1.14.11.n4, ankyrin-repeat-histidine dioxagenase
Equation: L-aspartyl-[ankyrin-repeat domain protein] + 2-oxoglutarate + O2 = (3S)-3-hydroxy-L-aspartyl-[ankyrin-repeat domain protein] + succinate + CO2
Participants:
- L-aspartyl-[ankyrin-repeat domain protein]: GENERIC:13843; reactive part L-aspartate residue (CHEBI:29961)
- 2-oxoglutarate [2-oxoglutarate(2−)]: CHEBI:16810; formula C5H4O5, charge -2; SMILES O=C([O-])CCC(=O)C(=O)[O-]
- O2 [dioxygen]: CHEBI:15379; formula O2, charge 0; SMILES O=O
- (3S)-3-hydroxy-L-aspartyl-[ankyrin-repeat domain protein]: GENERIC:13844; reactive part (3S)-3-hydroxy-L-aspartate residue (CHEBI:138111)
- succinate [succinate(2−)]: CHEBI:30031; formula C4H4O4, charge -2; SMILES O=C([O-])CCC(=O)[O-]
- CO2 [carbon dioxide]: CHEBI:16526; formula CO2, charge 0; SMILES O=C=O
Reaction SMILES (left to right): *N[C@@H](CC(=O)[O-])C(*)=O.O=C([O-])CCC(=O)C(=O)[O-].O=O>>*N[C@H](C(*)=O)[C@H](O)C(=O)[O-].O=C([O-])CCC(=O)[O-].O=C=O
Status: approved, chemically balanced.
Gene Ontology function: GO:0062101 peptidyl-aspartic acid 3-dioxygenase activity
Specific form of: L-aspartyl-[protein] + 2-oxoglutarate + O2 = (3S)-3-hydroxy-L-aspartyl-[protein] + succinate + CO2 (RHEA:54276)

Enzymes curated in Swiss-Prot (3 proteins, 3 organisms):
- Homo sapiens (Human): HIF1AN, Hypoxia-inducible factor 1-alpha inhibitor (Q9NWT6; experimental; PMID:21177872)
- Danio rerio (Zebrafish) (Brachydanio rerio): hif1an, Hypoxia-inducible factor 1-alpha inhibitor (P59723)
- Mus musculus (Mouse): Hif1an, Hypoxia-inducible factor 1-alpha inhibitor (Q8BLR9)

Literature: PMID:21177872
